MNXR159750: NADPH hydratase

Reaction: (S)-NADPHX (MNXM1093420) = NADPH (MNXM738702) + H2O (WATER)
Not balanced or not checked.
Compounds:
- (S)-NADPHX (MNXM1093420; biggM:nadphx__S)
- NADPH (MNXM738702; chebi:57783), C21H26N7O17P3, charge -4, SMILES NC(=O)C1=CN([C@@H]2O[C@H](COP(=O)([O-])OP(=O)([O-])OC[C@H]3O[C@@H](N4C=NC5=C4N=CN=C5N)[C@H](OP(=O)([O-])[O-])[C@@H]3O)[C@@H](O)[C@H]2O)C=CC1
- H2O (WATER; mnx:WATER), H2O, charge 0, SMILES [H]O[H]

The same reaction in each source database:
- BiGG NADPHHS (NADPH hydratase): (S)-NADPHX = H2O H2O + Nicotinamide adenine dinucleotide phosphate - reduced
